Organism: Burkholderia thailandensis (strain ATCC 700388 / DSM 13276 / CCUG 48851 / CIP 106301 / E264)

Sub-pathway: CO(2) and NH(3) from urea (urease route)
Step 1 of 1: Urease subunit gamma, gene ureA (BTH_I1498), UniProt Q2SYF5, EC 3.5.1.5
  urea + 2 H2O + H(+) = hydrogencarbonate + 2 NH4(+) [RHEA:20557]
  Location: Cytoplasm
  Evidence for the pathway: by sequence model
Step 1 of 1: Urease subunit beta, gene ureB (BTH_I1497), UniProt Q2SYF6, EC 3.5.1.5
  urea + 2 H2O + H(+) = hydrogencarbonate + 2 NH4(+) [RHEA:20557]
  Location: Cytoplasm
  Evidence for the pathway: by sequence model
Step 1 of 1: Urease subunit alpha, gene ureC (BTH_I1496), UniProt Q2SYF7, EC 3.5.1.5
  urea + 2 H2O + H(+) = hydrogencarbonate + 2 NH4(+) [RHEA:20557]
  Cofactors: Ni cation
  Location: Cytoplasm
  Evidence for the pathway: by sequence model

Pathway: urea degradation (nitrogen metabolism) in Burkholderia thailandensis (strain ATCC 700388 / DSM 13276 / CCUG 48851 / CIP 106301 / E264).
